# Alanine racemase, biosynthetic (alr, PA4930)

Organism: Pseudomonas aeruginosa PAO1
General function: Involved in alanine racemase activity
Specific function: Provides the D-alanine required for cell wall biosynthesis

## Metabolites
D-Alanine; L-Alanine

## Gene Ontology
Function: alanine racemase activity; amino-acid racemase activity; catalytic activity; isomerase activity; racemase and epimerase activity; racemase and epimerase activity, acting on amino acids and derivatives
Process: alanine metabolic process; cellular amino acid and derivative metabolic process; cellular amino acid metabolic process; cellular metabolic process; metabolic process; pyruvate family amino acid metabolic process